pretilachlor
Homo sapiens, Comparative Toxicogenomics Database, MeSH C118050

Pretilachlor results in increased expression of mRNA:
- CYP3A4 (PMID 16565514)

Pretilachlor results in increased activity of protein:
- NR1I2 (PMID 16565514)

Interactions in context:
- pretilachlor binds to and results in increased activity of NR1I2 protein (PMID 21115097, 22223399)
